# Col6a5
Organism: Mus musculus
Protein name: Collagen alpha-5(VI) chain

Receptors in cell-cell communication lists:
Cd44 (CD44 antigen): listed by CellChatDB v2, LIANA mouse consensus; COLLAGEN signalling; ecm-receptor; KEGG: mmu04512
Gp6 (Platelet glycoprotein VI): listed by CellChatDB v2, LIANA mouse consensus; COLLAGEN signalling; ecm-receptor; KEGG: mmu04512
Itga1+Itgb1: listed by CellChatDB v2, LIANA mouse consensus; COLLAGEN signalling; ecm-receptor; KEGG: mmu04512
Itga10+Itgb1: listed by CellChatDB v2, LIANA mouse consensus; COLLAGEN signalling; ecm-receptor; KEGG: mmu04512
Itga11+Itgb1: listed by CellChatDB v2, LIANA mouse consensus; COLLAGEN signalling; ecm-receptor; KEGG: mmu04512
Itga2+Itgb1: listed by CellChatDB v2, LIANA mouse consensus; COLLAGEN signalling; ecm-receptor; KEGG: mmu04512
Itga3+Itgb1: listed by CellChatDB v2, LIANA mouse consensus; COLLAGEN signalling; ecm-receptor; KEGG: mmu04512
Itga9+Itgb1: listed by CellChatDB v2, LIANA mouse consensus; COLLAGEN signalling; ecm-receptor; KEGG: mmu04512
Itgav+Itgb8: listed by CellChatDB v2, LIANA mouse consensus; COLLAGEN signalling; ecm-receptor; KEGG: mmu04512
Sdc1 (Syndecan-1): listed by CellChatDB v2, LIANA mouse consensus; COLLAGEN signalling; ecm-receptor; KEGG: mmu04512
Sdc4 (Syndecan-4): listed by CellChatDB v2; COLLAGEN signalling; ecm-receptor; KEGG: mmu04512